Organism: Staphylococcus aureus (strain USA300 / TCH1516)

Sub-pathway: L-leucine from 3-methyl-2-oxobutanoate
Step 1 of 4: 2-isopropylmalate synthase, gene leuA (USA300HOU_2052), UniProt A8Z4W0, EC 2.3.3.13
  3-methyl-2-oxobutanoate + acetyl-CoA + H2O = (2S)-2-isopropylmalate + CoA + H(+) [RHEA:21524]
  Cofactors: Mn(2+)
  Location: Cytoplasm
  Function: Catalyzes the condensation of the acetyl group of acetyl-CoA with 3-methyl-2-oxobutanoate (2-ketoisovalerate) to form 3-carboxy-3-hydroxy-4-methylpentanoate (2-isopropylmalate).
  Evidence for the pathway: by sequence model
Step 2 of 4: 3-isopropylmalate dehydratase large subunit, gene leuC (USA300HOU_2054), UniProt A8Z4W2, EC 4.2.1.33
  (2R,3S)-3-isopropylmalate = (2S)-2-isopropylmalate [RHEA:32287]
  Cofactors: [4Fe-4S] cluster
  Function: Catalyzes the isomerization between 2-isopropylmalate and 3-isopropylmalate, via the formation of 2-isopropylmaleate.
  Evidence for the pathway: by sequence model
Step 2 of 4: 3-isopropylmalate dehydratase small subunit, gene leuD (USA300HOU_2055), UniProt A8Z4W3, EC 4.2.1.33
  (2R,3S)-3-isopropylmalate = (2S)-2-isopropylmalate [RHEA:32287]
  Evidence for the pathway: by sequence model

Pathway: L-leucine biosynthesis (amino-acid biosynthesis) in Staphylococcus aureus (strain USA300 / TCH1516).
